KRT40: pathway-derived functional interactions
Reactome functional interaction network. Organism: Homo sapiens.

KRT40 is functionally linked, without direction, to [same complex, shared input] KRT1, KRT2, KRT3, KRT4, KRT5, KRT6A, KRT6B, KRT6C, KRT7, KRT71, KRT72, KRT73, KRT74, KRT75, KRT76, KRT77, KRT78, KRT79, KRT8, KRT80, KRT81, KRT82, KRT83, KRT84, KRT85, KRT86.